MNXR121208: N-terminal methionine N(alpha)-acetyltransferase NatC

Reaction: acetyl-CoA + N-terminal L-methionyl-L-phenylalanine residue = N-terminal N(alpha)-acetyl-L-methionyl-L-phenylalanine residue + CoA
Not balanced or not checked.
EC numbers: 2.3.1.256 (N-terminal methionine N(alpha)-acetyltransferase NatC); 2.3.1.258 (N-terminal methionine N(alpha)-acetyltransferase NatE)

The same reaction in each source database:
- MetaCyc RXN-17856: acetyl-CoA + an N-terminal-L-methionyl-L-phenylalanyl-[protein] => an N-terminal Nalpha-acetyl-L-methionyl-L-phenylalanyl-[protein] + coenzyme A + H+
